RHEA:17177: carnitine O-octanoyltransferase

Enzyme classification: EC 2.3.1.137, carnitine O-octanoyltransferase
Equation: octanoyl-CoA + (R)-carnitine = O-octanoyl-(R)-carnitine + CoA
Left side:
- octanoyl-CoA [octanoyl-CoA(4−)]: CHEBI:57386; formula C29H46N7O17P3S, charge -4; SMILES CCCCCCCC(=O)SCCNC(=O)CCNC(=O)[C@H](O)C(C)(C)COP(=O)([O-])OP(=O)([O-])OC[C@H]1O[C@@H](n2cnc3c(N)ncnc32)[C@H](O)[C@@H]1OP(=O)([O-])[O-]
- (R)-carnitine: CHEBI:16347; formula C7H15NO3, charge 0; SMILES C[N+](C)(C)C[C@H](O)CC(=O)[O-]
Right side:
- O-octanoyl-(R)-carnitine [O-octanoyl-L-carnitine]: CHEBI:18102; formula C15H29NO4, charge 0; SMILES CCCCCCCC(=O)O[C@H](CC(=O)[O-])C[N+](C)(C)C
- CoA [coenzyme A(4−)]: CHEBI:57287; formula C21H32N7O16P3S, charge -4; SMILES CC(C)(COP(=O)([O-])OP(=O)([O-])OC[C@H]1O[C@@H](n2cnc3c(N)ncnc32)[C@H](O)[C@@H]1OP(=O)([O-])[O-])[C@@H](O)C(=O)NCCC(=O)NCCS
Reaction SMILES (left to right): CCCCCCCC(=O)SCCNC(=O)CCNC(=O)[C@H](O)C(C)(C)COP(=O)([O-])OP(=O)([O-])OC[C@H]1O[C@@H](N2C=NC3=C2N=CN=C3N)[C@H](O)[C@@H]1OP(=O)([O-])[O-].C[N+](C)(C)C[C@H](O)CC(=O)[O-]>>CCCCCCCC(=O)O[C@H](CC(=O)[O-])C[N+](C)(C)C.CC(C)(COP(=O)([O-])OP(=O)([O-])OC[C@H]1O[C@@H](N2C=NC3=C2N=CN=C3N)[C@H](O)[C@@H]1OP(=O)([O-])[O-])[C@@H](O)C(=O)NCCC(=O)NCCS
Status: approved, chemically balanced.
Gene Ontology function: GO:0008458 carnitine O-octanoyltransferase activity
Cross-references: MetaCyc CARNITINE-O-OCTANOYLTRANSFERASE-RXN; KEGG R03779
Specific form of: a fatty acyl-CoA + (R)-carnitine = a fatty acyl-L-carnitine + CoA (RHEA:78751)

Enzymes curated in Swiss-Prot (16 proteins, 9 organisms):
- Homo sapiens (Human): CPT2, Carnitine O-palmitoyltransferase 2, mitochondrial (P23786; experimental; PMID:20538056); CRAT, Carnitine O-acetyltransferase (P43155; physiological direction left-to-right; experimental; PMID:23485643); CROT, Peroxisomal carnitine O-octanoyltransferase (Q9UKG9; experimental; PMID:10486279)
- Mus musculus (Mouse): Crat, Carnitine O-acetyltransferase (P47934; physiological direction left-to-right; by similarity); Cpt2, Carnitine O-palmitoyltransferase 2, mitochondrial (P52825; by similarity); Crot, Peroxisomal carnitine O-octanoyltransferase (Q9DC50; experimental; PMID:15492013)
- Bos taurus (Bovine): CROT, Peroxisomal carnitine O-octanoyltransferase (O19094; by similarity); CPT2, Carnitine O-palmitoyltransferase 2, mitochondrial (Q2KJB7; by similarity)
- Columba livia (Rock dove): CRAT, Carnitine O-acetyltransferase (P52826; physiological direction left-to-right; by similarity)
- Danio rerio (Zebrafish) (Brachydanio rerio): cpt2, Carnitine O-palmitoyltransferase 2, mitochondrial (Q5U3U3; by similarity)
- Macaca fascicularis (Crab-eating macaque) (Cynomolgus monkey): CPT2, Carnitine O-palmitoyltransferase 2, mitochondrial (Q60HG9; by similarity)
- Rattus norvegicus (Rat): Crot, Peroxisomal carnitine O-octanoyltransferase (P11466; by similarity); Cpt2, Carnitine O-palmitoyltransferase 2, mitochondrial (P18886; by similarity); Crat, Carnitine O-acetyltransferase (Q704S8; physiological direction left-to-right; by similarity)
- Xenopus laevis (African clawed frog): cpt2, Carnitine O-palmitoyltransferase 2, mitochondrial (Q7ZXE1; by similarity)
- Xenopus tropicalis (Western clawed frog) (Silurana tropicalis): cpt2, Carnitine O-palmitoyltransferase 2, mitochondrial (Q6P4X5; by similarity)

Literature: PMID:15492013, PMID:23485643, PMID:15155769, PMID:15591000, PMID:20538056, PMID:10486279
